Organism: Pelobacter propionicus DSM 2379
Source: RegPrecise 3
Regulator type: Transcription factor
Regulation mode: repressor
Size: 1 genes in 1 operons
Method: comparative genomics reconstruction; positions are relative to the first gene's start codon

Regulated operons:
Operon nrdJ
  Sites: ACCCAATCTATTCTGT at -150 (score 4.3); GACATATATGTTGTGG at -128 (score 4.9)
  nrdJ (Ppro_2498): Ribonucleotide reductase of class II (coenzyme B12-dependent) (EC 1.17.4.1)

Regulon: NrdR regulon
Biological process: Deoxyribonucleotide biosynthesis
Effector: Deoxyribonucleotides
Regulator family: NrdR
Regulator locus tag: Ppro_1597
Regulog: NrdR - Desulfuromonadales
